Organism: Homo sapiens

Regulation collected from pathway and interaction resources:
1. HNF4A (Hepatocyte nuclear factor 4-alpha) induces transcription of [this gene product] [TransmiR; PMID 23775631]

Target: hsa-miR-411
Identifier: MIMAT0003329